EUK-172
Homo sapiens, Comparative Toxicogenomics Database, MeSH C580814

Interactions in context:
- EUK-172 inhibits the reaction [Hydrogen Peroxide results in increased expression of BAX protein] (PMID 23041154)
- EUK-172 inhibits the reaction [Hydrogen Peroxide results in decreased expression of BCL2 protein] (PMID 23041154)
- EUK-172 inhibits the reaction [Hydrogen Peroxide results in increased activity of CASP3 protein] (PMID 23041154)
- EUK-172 inhibits the reaction [Hydrogen Peroxide results in increased expression of and affects the localization of FOXO1 protein] (PMID 23041154)

Effects on cell and tissue processes:
- EUK-172 inhibits the reaction [[Hydrogen Peroxide results in increased abundance of Reactive Oxygen Species] which results in increased cellular lipid catabolic process], in Neuroepithelial Cells, Cell Line, Tumor (PMID 23041154)
- EUK-172 inhibits the reaction [Hydrogen Peroxide results in increased cellular response to reactive oxygen species], in Neuroepithelial Cells, Cell Line, Tumor (PMID 23041154)
- EUK-172 inhibits the reaction [Hydrogen Peroxide results in increased positive regulation of apoptotic process], in Neuroepithelial Cells, Cell Line, Tumor (PMID 23041154)
- EUK-172 inhibits the reaction [Hydrogen Peroxide results in increased positive regulation of protein import into nucleus], in Neuroepithelial Cells, Cell Line, Tumor (PMID 23041154)
- EUK-172 inhibits the reaction [[Hydrogen Peroxide results in increased abundance of Reactive Oxygen Species] which results in increased protein modification process], in Neuroepithelial Cells, Cell Line, Tumor (PMID 23041154)
